propazine
Rattus norvegicus, Comparative Toxicogenomics Database, MeSH C100043

Propazine results in increased secretion of protein modified form:
- Pomc (PMID 19690231)
